# Gtf2i (general transcription factor II I)

Organism: Mus musculus
Source: TRRUST v2
Content: regulatory links found by sentence-based text mining and checked by hand

Activated targets (6):
- Ccl7 (C-C motif chemokine ligand 7): PMID 17041962
- Ccnd1 (cyclin D1): PMID 16314517
- Fos (Fos proto-oncogene, AP-1 transcription factor subunit): PMID 10648599, 11934902, 9584171, 11313464
- Gsc (goosecoid homeobox): PMID 16055724
- Igh (immunoglobulin heavy chain complex): PMID 19214191
- Tgfb2 (transforming growth factor, beta 2): PMID 17041962

Repressed targets (4):
- Csrp2 (cysteine and glycine-rich protein 2): PMID 17041962
- Dlk1 (delta like non-canonical Notch ligand 1): PMID 17041962
- Folr1 (folate receptor alpha): PMID 17041962
- Tgfbr2 (transforming growth factor, beta receptor II): PMID 17041962

Targets, direction not stated (6):
- Cfdp1 (craniofacial development protein 1): PMID 20500075
- Akap12 (A kinase anchor protein 12): PMID 20568114
- Id1 (inhibitor of DNA binding 1, HLH protein): PMID 19424179
- Sec23a (SEC23 homolog A, COPII coat complex component): PMID 20500075
- Hspa5 (heat shock protein family A (Hsp70) member 5): PMID 24933421
- Nsd1 (nuclear receptor-binding SET-domain protein 1): PMID 20500075
